Protein: HIF3A (hypoxia inducible factor 3 subunit alpha)
Species: Homo sapiens
Database: PhosphoSitePlus regulatory sites
Protein type: Transcription factor; Tumor suppressor
UniProt: Q9Y2N7

Modified sites with a known effect (3):
- K467 ubiquitylation: HRLFTSGkDTEAVET | function: protein degradation | PMID 12538644
- S526 phosphorylation: VPRPRARsFHGLSPP | function: protein stabilization; ubiquitination | process: cell motility, induced; cell growth, induced; transcription, induced; cell adhesion, inhibited | PMID 38020884
- K570 ubiquitylation: SPMAGARkRTLAQSS | function: protein degradation | PMID 12538644
